Hydroxytryptophol
Oryctolagus cuniculus, Comparative Toxicogenomics Database, MeSH D006917

Interactions in context:
- ST1A8 protein results in increased sulfation of Hydroxytryptophol (PMID 11181495)
